MNXR186553: reaction in the MetaNetX namespace

Reaction: L-glutamate 5-semialdehyde + ADP + phosphate = ATP + NADPH + L-glutamate
Not balanced or not checked.
Compounds:
- L-glutamate 5-semialdehyde (MNXM1093051; chebi:58066), C5H9NO3, charge 0, SMILES [NH3+][C@@H](CCC=O)C(=O)[O-]
- ADP (MNXM40333; chebi:456216), C10H12N5O10P2, charge -3, SMILES NC1=NC=NC2=C1N=CN2[C@@H]1O[C@H](COP(=O)([O-])OP(=O)([O-])[O-])[C@@H](O)[C@H]1O
- phosphate (MNXM9; chebi:43474), HO4P, charge -2, SMILES [H]OP(=O)([O-])[O-]
- ATP (MNXM3; chebi:30616), C10H12N5O13P3, charge -4, SMILES NC1=NC=NC2=C1N=CN2[C@@H]1O[C@H](COP(=O)([O-])OP(=O)([O-])OP(=O)([O-])[O-])[C@@H](O)[C@H]1O
- NADPH (MNXM738702; chebi:57783), C21H26N7O17P3, charge -4, SMILES NC(=O)C1=CN([C@@H]2O[C@H](COP(=O)([O-])OP(=O)([O-])OC[C@H]3O[C@@H](N4C=NC5=C4N=CN=C5N)[C@H](OP(=O)([O-])[O-])[C@@H]3O)[C@@H](O)[C@H]2O)C=CC1
- L-glutamate (MNXM741173; chebi:29985), C5H8NO4, charge -1, SMILES [NH3+][C@@H](CCC(=O)[O-])C(=O)[O-]

The same reaction in each source database:
- ModelSEED rxn45871: ATP + NADPH + L-Glutamate + H+ = ADP + Phosphate + L-Glutamate5-semialdehyde
